Amino-acid degradation in Oryctolagus cuniculus (Rabbit)

Class: Amino-acid degradation

Member: Serine hydroxymethyltransferase, cytosolic, gene SHMT1, UniProt P07511, EC 2.1.2.1
  (6R)-5,10-methylene-5,6,7,8-tetrahydrofolate + glycine + H2O <=> (6S)-5,6,7,8-tetrahydrofolate + L-serine [RHEA:15481] PMID:1381582, PMID:15170323, PMID:5699057
  L-allo-threonine => acetaldehyde + glycine [RHEA:26209] PMID:15170323, PMID:5699057, PMID:7358720
  L-threonine => acetaldehyde + glycine [RHEA:19625] PMID:5699057
  (6R)-5,10-methenyltetrahydrofolate + H2O => (6S)-5-formyl-5,6,7,8-tetrahydrofolate + H(+) [RHEA:34767] PMID:15170323, PMID:2201683
  (3S)-3-hydroxy-N(6),N(6),N(6)-trimethyl-L-lysine => 4-(trimethylamino)butanal + glycine [RHEA:79695]
  L-threo-3-phenylserine => benzaldehyde + glycine [RHEA:21712]
  Cofactors: pyridoxal 5'-phosphate
  Location: Cytoplasm. Nucleus
  Evidence for the pathway: by similarity
